# Eucarvone
KEGG compound C16955

Properties
- Formula: C10H14O
- Exact mass: 150.1045
- Mol weight: 150.22

Cross-references
- CAS: 503-93-5
- PubChem: 96023442
- ChEBI: 80820
- KNApSAcK: C00011013
- J-GLOBAL: J11.789G
